Pathway figure: Research progress on the application of feed additives in ruminal methane emission reduction: a review
Paper: Research progress on the application of feed additives in ruminal methane emission reduction: a review. Kang Sun, et al. PeerJ. 2021;9:e11151. PMC8019312, F1

Caption: There are three basic pathways of ruminal methane production: (1) represents the CO2-H2 reduction pathway, (2) represents the synthesis pathway of short chain fatty acids such as formic acid, acetic acid, and butyric acid as substrates, and (3) represents the synthesis pathway with methyl compounds such as methanol and ethanol as substrates. Among these, route (1) is considered to be the primary route of methane production.
